1,2-diacyl-sn-glycero-3-phospho-N,N-dimethylethanolamine

SwissLipids class SLM:000000361.
Parent class: 1,2-diacyl-sn-glycero-3-phospho-N-acylethanolamine
Formula: C9H16NO8PR2
SMILES: C[NH+](C)CCOP([O-])(=O)OC[C@@H](COC([*])=O)OC([*])=O
ChEBI: CHEBI:64572
Lipid structures in the class: 1
PMIDs: 1847919, 2445736

1,2-diacyl-sn-glycerol + CDP-N,N-dimethylethanolamine => CMP(2-) + H+ + 1,2-diacyl-sn-glycero-3-phospho-N,N-dimethylethanolamine (RHEA:33776), catalysed by EPT1 (Saccharomyces cerevisiae S288c), CPT1 (Saccharomyces cerevisiae S288c)
1,2-diacyl-sn-glycero-3-phospho-N-methylethanolamine + S-adenosyl-L-methionine => H+ + S-adenosyl-L-homocysteine + 1,2-diacyl-sn-glycero-3-phospho-N,N-dimethylethanolamine (RHEA:32736), catalysed by OPI3 (Saccharomyces cerevisiae S288c)
S-adenosyl-L-methionine + 1,2-diacyl-sn-glycero-3-phospho-N,N-dimethylethanolamine => 1,2-diacyl-sn-glycero-3-phosphocholine + H+ + S-adenosyl-L-homocysteine (RHEA:32740), catalysed by OPI3 (Saccharomyces cerevisiae S288c)
Proteins acting on it or on its members in Saccharomyces cerevisiae (strain ATCC 204508 / S288c) (Baker's yeast): EPT1 (Choline/ethanolaminephosphotransferase 1), CPT1 (Cholinephosphotransferase 1), OPI3 (Phosphatidyl-N-methylethanolamine N-methyltransferase)